Organism: Bacillus subtilis (strain 168)

Sub-pathway: L-glutamate from 2-oxoglutarate and L-glutamine (NADP(+) route)
Step 1 of 1: Glutamate synthase [NADPH] large chain, gene gltA (BSU18450), UniProt P39812, EC 1.4.1.13
  2 L-glutamate + NADP(+) = L-glutamine + 2-oxoglutarate + NADPH + H(+) [RHEA:15501]
  Cofactors: [3Fe-4S] cluster, FAD, FMN
Step 1 of 1: Glutamate synthase [NADPH] small chain, gene gltB (BSU18440), UniProt O34399, EC 1.4.1.13
  2 L-glutamate + NADP(+) = L-glutamine + 2-oxoglutarate + NADPH + H(+) [RHEA:15501]

Pathway: L-glutamate biosynthesis via GLT pathway (amino-acid biosynthesis) in Bacillus subtilis (strain 168).
